lomatin
Drosophila melanogaster, Comparative Toxicogenomics Database, MeSH C540381

Lomatin results in decreased expression of protein modified form:
- app (PMID 35247505)

Interactions in context:
- lomatin inhibits the reaction [APP protein modified form results in increased activity of ACHE protein] (PMID 35247505)
- lomatin inhibits the reaction [APP protein modified form results in decreased activity of CAT protein] (PMID 35247505)
- lomatin inhibits the reaction [APP protein modified form results in increased activity of BCHE protein] (PMID 35247505)
- lomatin inhibits the reaction [APP protein modified form results in increased chemical synthesis of Hydrogen Peroxide] (PMID 35247505)
- lomatin inhibits the reaction [APP protein modified form results in increased chemical synthesis of Nitrous Oxide] (PMID 35247505)
- lomatin inhibits the reaction [APP protein modified form results in increased oxidation of Lipids] (PMID 35247505)
- lomatin inhibits the reaction [[APP protein modified form results in increased oxidation of Lipids] which results in increased abundance of Malondialdehyde] (PMID 35247505)

Effects on cell and tissue processes:
- lomatin inhibits the reaction [APP protein modified form results in decreased compound eye morphogenesis], in Tissues (PMID 35247505)
- lomatin inhibits the reaction [APP protein modified form affects determination of adult lifespan], in Tissues (PMID 35247505)
- lomatin inhibits the reaction [APP protein modified form results in decreased glutathione derivative biosynthetic process], in Tissues (PMID 35247505)
- lomatin inhibits the reaction [APP protein modified form results in increased negative gravitaxis], in Tissues (PMID 35247505)
- lomatin inhibits the reaction [APP protein modified form results in increased negative regulation of locomotion involved in locomotory behavior] (PMID 35247505)
- lomatin inhibits the reaction [APP protein modified form results in increased negative regulation of superoxide dismutase activity], in Tissues (PMID 35247505)
- lomatin inhibits the reaction [APP protein modified form results in increased protein oxidation], in Tissues (PMID 35247505)
